5-phosphoarabinose pyrophosphate (cpd15932) in ModelSEED biochemistry

formula C5H10O14P3, charge -3, mass 387.0

BiGG arpp

Consumed in:
- 5-phosphoarabinose pyrophosphate <=> 2 H+ + PRPP (rxn10693)
- 5-phosphoarabinose pyrophosphate + (E,E,E,E,E,E,E,Z,Z) decaprenyl phosphate <=> PPi + H+ + decaprenylphosphoryl-beta-D-5-phosphoarabinofuranose (rxn10740)